Class: protein

Ligands:
Approved drug: tapinarof (agonist; pKd 6.7-7.0; human; PMID 28595996)
TCDD (agonist; human)
indole-3-carbinol (agonist; pKd 4.6; mouse; PMID 1658785)
indolo[3,2-b]carbazole (agonist; pKd 9.7; mouse; PMID 1658785)
ezutromid (antagonist; pKd 7.3; human; PMID 31755636)

Target: aryl hydrocarbon receptor
Family: Basic helix-loop-helix (BHLH) TFs
Genes: human AHR; mouse Ahr; rat Ahr